Lipopolysaccharides (part 29 of 46)
Homo sapiens, Comparative Toxicogenomics Database, MeSH D008070

- acanthoic acid inhibits the reaction [[Ethanol co-treated with Lipopolysaccharides] results in increased expression of NLRP3 protein] (PMID 28964808)
- Acetylcysteine inhibits the reaction [[Acrolein co-treated with Lipopolysaccharides] results in increased expression of NLRP3 protein] (PMID 30205151)
- Acetylcysteine inhibits the reaction [[Lipopolysaccharides co-treated with Adenosine Triphosphate] results in increased expression of NLRP3 protein] (PMID 34217685)
- Acetylcysteine inhibits the reaction [Lipopolysaccharides promotes the reaction [Acrolein results in increased expression of NLRP3 protein]] (PMID 36055550)
- Acetylcysteine inhibits the reaction [Lipopolysaccharides results in increased expression of NLRP3 protein] (PMID 34791735)
- [Acrolein co-treated with Lipopolysaccharides] results in increased expression of NLRP3 protein (PMID 30205151)
- Acrolein promotes the reaction [Lipopolysaccharides results in increased expression of NLRP3 protein] (PMID 36055550)
- [Adenosine Triphosphate co-treated with Lipopolysaccharides] results in increased activity of NLRP3 protein (PMID 18604214)
- apigenin-6,8-di-C-glycopyranoside inhibits the reaction [Lipopolysaccharides results in increased expression of NLRP3 protein] (PMID 29567563)
- Apigenin analog inhibits the reaction [Acrolein promotes the reaction [Lipopolysaccharides results in increased expression of NLRP3 protein]] (PMID 36055550)
- Apigenin analog inhibits the reaction [Lipopolysaccharides promotes the reaction [Acrolein results in increased expression of NLRP3 protein]] (PMID 36055550)
- Apigenin inhibits the reaction [Acrolein promotes the reaction [Lipopolysaccharides results in increased expression of NLRP3 protein]] (PMID 36055550)
- Apigenin inhibits the reaction [Lipopolysaccharides promotes the reaction [Acrolein results in increased expression of NLRP3 protein]] (PMID 36055550)
- Cannabidiol inhibits the reaction [Lipopolysaccharides results in increased expression of NLRP3 protein] (PMID 34269108)
- Coal Tar promotes the reaction [Lipopolysaccharides results in increased expression of NLRP3 protein] (PMID 30698909)
- cordycepin inhibits the reaction [Lipopolysaccharides results in increased expression of NLRP3 mRNA] (PMID 28962083)
- CRT 0066101 inhibits the reaction [Lipopolysaccharides results in increased phosphorylation of NLRP3 protein] (PMID 37182445)
- [Ethanol co-treated with Lipopolysaccharides] results in increased expression of NLRP3 protein (PMID 28964808)
- imeglimin inhibits the reaction [Lipopolysaccharides results in increased expression of NLRP3 mRNA] (PMID 38677784)
- imeglimin inhibits the reaction [Lipopolysaccharides results in increased expression of NLRP3 protein] (PMID 38677784)
- KN 62 inhibits the reaction [[Lipopolysaccharides co-treated with Adenosine Triphosphate] results in increased expression of NLRP3 protein] (PMID 26586371)
- [Lipopolysaccharides co-treated with Adenosine Triphosphate co-treated with Resveratrol] results in increased expression of NLRP3 mRNA (PMID 24149798)
- [Lipopolysaccharides co-treated with Adenosine Triphosphate] results in increased expression of NLRP3 mRNA (PMID 24149798)
- [Lipopolysaccharides co-treated with Adenosine Triphosphate] results in increased expression of NLRP3 protein (PMID 26586371, 34217685, 35131329)
- Lipopolysaccharides inhibits the reaction [swietenine inhibits the reaction [Glucose results in increased expression of NLRP3 protein]] (PMID 36066211)
- Lipopolysaccharides promotes the reaction [Acrolein results in increased expression of NLRP3 protein] (PMID 36055550)
- Lipopolysaccharides promotes the reaction [Coal Tar results in increased expression of NLRP3 mRNA] (PMID 30698909)
- Lipopolysaccharides promotes the reaction [Coal Tar results in increased expression of NLRP3 protein] (PMID 30698909)
- Lipopolysaccharides promotes the reaction [Glucose results in increased expression of NLRP3 protein] (PMID 36066211)
- Luteolin inhibits the reaction [[Lipopolysaccharides co-treated with Adenosine Triphosphate] results in increased expression of NLRP3 protein] (PMID 34217685)
- malvidin inhibits the reaction [[Lipopolysaccharides co-treated with Adenosine Triphosphate] results in increased expression of NLRP3 protein] (PMID 38135199)
- puerarin inhibits the reaction [Lipopolysaccharides results in increased expression of NLRP3 protein] (PMID 35331853)
- Quercetin inhibits the reaction [Lipopolysaccharides results in increased expression of NLRP3 protein] (PMID 34791735)
- Quercetin promotes the reaction [Acetylcysteine inhibits the reaction [Lipopolysaccharides results in increased expression of NLRP3 protein]] (PMID 34791735)
- Rotenone promotes the reaction [[Acrolein co-treated with Lipopolysaccharides] results in increased expression of NLRP3 protein] (PMID 30205151)
- [Silicon Dioxide co-treated with Lipopolysaccharides] results in increased activity of NLRP3 protein (PMID 18604214)
- Sirolimus inhibits the reaction [[Acrolein co-treated with Lipopolysaccharides] results in increased expression of NLRP3 protein] (PMID 30205151)
- SR18292 inhibits the reaction [malvidin inhibits the reaction [[Lipopolysaccharides co-treated with Adenosine Triphosphate] results in increased expression of NLRP3 protein]] (PMID 38135199)
- ubiquinone-O inhibits the reaction [[Lipopolysaccharides co-treated with Adenosine Triphosphate] results in increased expression of NLRP3 protein] (PMID 36847822)
- [Uric Acid co-treated with Lipopolysaccharides] results in increased activity of NLRP3 protein (PMID 18604214)
- [S-(1,2-dichlorovinyl)cysteine affects the susceptibility to Lipopolysaccharides] which results in increased expression of NMBR mRNA (PMID 35811015)
- [S-(1,2-dichlorovinyl)cysteine co-treated with Lipopolysaccharides] results in increased expression of NMBR mRNA (PMID 35811015)
- [S-(1,2-dichlorovinyl)cysteine co-treated with Lipopolysaccharides] results in increased expression of NMRAL2P mRNA (PMID 35811015)
- S-(1,2-dichlorovinyl)cysteine promotes the reaction [Lipopolysaccharides results in increased expression of NMRAL2P mRNA] (PMID 35811015)
- [S-(1,2-dichlorovinyl)cysteine co-treated with Lipopolysaccharides] results in increased expression of NMT2 mRNA (PMID 35811015)
- [S-(1,2-dichlorovinyl)cysteine affects the susceptibility to Lipopolysaccharides] which results in increased expression of NMUR1 mRNA (PMID 35811015)
- [S-(1,2-dichlorovinyl)cysteine co-treated with Lipopolysaccharides] results in decreased expression of NMUR1 mRNA (PMID 35811015)
- [S-(1,2-dichlorovinyl)cysteine affects the susceptibility to Lipopolysaccharides] which results in increased expression of NOCT mRNA (PMID 35811015)
- [S-(1,2-dichlorovinyl)cysteine co-treated with Lipopolysaccharides] results in increased expression of NOCT mRNA (PMID 35811015)
- [S-(1,2-dichlorovinyl)cysteine affects the susceptibility to Lipopolysaccharides] which results in increased expression of NOD2 mRNA (PMID 35811015)
- [S-(1,2-dichlorovinyl)cysteine co-treated with Lipopolysaccharides] results in decreased expression of NOG mRNA (PMID 35811015)
- [S-(1,2-dichlorovinyl)cysteine affects the susceptibility to Lipopolysaccharides] which results in increased expression of NOLC1 mRNA (PMID 35811015)
- [S-(1,2-dichlorovinyl)cysteine affects the susceptibility to Lipopolysaccharides] which results in increased expression of NOP16 mRNA (PMID 35811015)
- N-(4-O-glycerol-3-methoxybenzyl)nonivamide inhibits the reaction [Lipopolysaccharides results in increased expression of NOS1 protein] (PMID 17855475)
- 15-deoxyprostaglandin J2 inhibits the reaction [Lipopolysaccharides results in increased expression of NOS2 protein] (PMID 10866999)
- alloin inhibits the reaction [Lipopolysaccharides results in increased expression of NOS2 mRNA] (PMID 30769049)
- alloin inhibits the reaction [Lipopolysaccharides results in increased expression of NOS2 protein] (PMID 30769049)
- Bee Venoms inhibits the reaction [[Lipopolysaccharides results in increased expression of NOS2 protein] which results in increased chemical synthesis of Nitric Oxide] (PMID 15529353)
- Berberine inhibits the reaction [Lipopolysaccharides results in increased expression of NOS2 mRNA] (PMID 40010574)
- Berberine inhibits the reaction [Lipopolysaccharides results in increased expression of NOS2 protein] (PMID 40010574)
- chrysin inhibits the reaction [Lipopolysaccharides results in increased expression of NOS2 mRNA] (PMID 34774662)
- Cyclosporine inhibits the reaction [[Lipopolysaccharides results in increased expression of NOS2 protein] which results in increased chemical synthesis of Nitric Oxide] (PMID 12144947)
- dorsomorphin inhibits the reaction [Berberine inhibits the reaction [Lipopolysaccharides results in increased expression of NOS2 mRNA]] (PMID 40010574)
- dorsomorphin inhibits the reaction [Berberine inhibits the reaction [Lipopolysaccharides results in increased expression of NOS2 protein]] (PMID 40010574)
- entinostat inhibits the reaction [Lipopolysaccharides results in increased expression of NOS2 mRNA] (PMID 20421217)
- Flufenamic Acid inhibits the reaction [Lipopolysaccharides results in increased expression of NOS2 protein] (PMID 10866999)
- fraxinellone inhibits the reaction [Lipopolysaccharides results in increased activity of NOS2 protein] (PMID 25448682)
- glucosamine 6-O-sulfate inhibits the reaction [Lipopolysaccharides results in increased expression of NOS2 mRNA] (PMID 21877189)
- glucosamine 6-O-sulfate inhibits the reaction [Lipopolysaccharides results in increased expression of NOS2 protein] (PMID 21877189)
- Glucosamine promotes the reaction [Lipopolysaccharides results in increased expression of NOS2 mRNA] (PMID 38437956)
- honokiol inhibits the reaction [[Lipopolysaccharides results in increased expression of NOS2 protein] which results in increased chemical synthesis of Dinoprostone] (PMID 21147091)
- [Lipopolysaccharides co-treated with 15-Hydroxy-11 alpha,9 alpha-(epoxymethano)prosta-5,13-dienoic Acid] results in increased expression of NOS2 protein (PMID 28138957)
- [Lipopolysaccharides co-treated with Adenosine Triphosphate] results in increased expression of NOS2 protein (PMID 36847822)
- Lipopolysaccharides inhibits the reaction [bisphenol A results in increased expression of NOS2 protein] (PMID 30112920)
- [Lipopolysaccharides results in increased expression of NOS2 protein] which results in increased abundance of Nitric Oxide (PMID 20004183)
- [Lipopolysaccharides results in increased expression of NOS2 protein] which results in increased chemical synthesis of Dinoprostone (PMID 21147091)
- [Lipopolysaccharides results in increased expression of NOS2 protein] which results in increased chemical synthesis of Nitric Oxide (PMID 12144947, 15529353, 18507870)
- Melitten inhibits the reaction [[Lipopolysaccharides results in increased expression of NOS2 protein] which results in increased chemical synthesis of Nitric Oxide] (PMID 15529353)
- Nifedipine inhibits the reaction [Lipopolysaccharides results in increased expression of NOS2 protein] (PMID 11245857)
- oxybutynin inhibits the reaction [Lipopolysaccharides results in increased expression of NOS2 mRNA] (PMID 38009396)
- oxybutynin inhibits the reaction [Lipopolysaccharides results in increased expression of NOS2 protein] (PMID 38009396)
- Oxycodone inhibits the reaction [Lipopolysaccharides results in increased expression of NOS2 protein] (PMID 39358233)
- Peptides inhibits the reaction [[Lipopolysaccharides results in increased expression of NOS2 protein] which results in increased abundance of Nitric Oxide] (PMID 20004183)
- PRKAA1 protein promotes the reaction [Berberine inhibits the reaction [Lipopolysaccharides results in increased expression of NOS2 mRNA]] (PMID 40010574)
- PRKAA1 protein promotes the reaction [Berberine inhibits the reaction [Lipopolysaccharides results in increased expression of NOS2 protein]] (PMID 40010574)
- PRKAA2 protein promotes the reaction [Berberine inhibits the reaction [Lipopolysaccharides results in increased expression of NOS2 mRNA]] (PMID 40010574)
- PRKAA2 protein promotes the reaction [Berberine inhibits the reaction [Lipopolysaccharides results in increased expression of NOS2 protein]] (PMID 40010574)
- pyrazolanthrone inhibits the reaction [[Lipopolysaccharides results in increased expression of NOS2 protein] which results in increased chemical synthesis of Nitric Oxide] (PMID 18507870)
- Resveratrol inhibits the reaction [Lipopolysaccharides results in increased expression of NOS2 mRNA] (PMID 38437956)
- [S-(1,2-dichlorovinyl)cysteine affects the susceptibility to Lipopolysaccharides] which results in increased expression of NOS2 mRNA (PMID 35811015)
- [S-(1,2-dichlorovinyl)cysteine co-treated with Lipopolysaccharides] results in decreased expression of NOS2 mRNA (PMID 35811015)
- Tacrolimus inhibits the reaction [[Lipopolysaccharides results in increased expression of NOS2 protein] which results in increased chemical synthesis of Nitric Oxide] (PMID 12144947)
- ubiquinone-O inhibits the reaction [[Lipopolysaccharides co-treated with Adenosine Triphosphate] results in increased expression of NOS2 protein] (PMID 36847822)
- [usnic acid co-treated with Lipopolysaccharides] results in decreased expression of NOS2 mRNA (PMID 22777745)
- Vorinostat inhibits the reaction [Lipopolysaccharides results in increased expression of NOS2 mRNA] (PMID 20421217)
- Lipopolysaccharides promotes the reaction [Nickel results in decreased expression of [NOS3 protein binds to NOS3 protein]] (PMID 23788629)
- [S-(1,2-dichlorovinyl)cysteine affects the susceptibility to Lipopolysaccharides] which results in increased expression of NOVA2 mRNA (PMID 35811015)
- [S-(1,2-dichlorovinyl)cysteine co-treated with Lipopolysaccharides] results in decreased expression of NOVA2 mRNA (PMID 35811015)
- alisol B 23-acetate inhibits the reaction [Lipopolysaccharides results in increased expression of NOX1 protein] (PMID 35774596)
- NOX1 protein affects the reaction [Lipopolysaccharides affects the localization of RELA protein] (PMID 20715105)
- Resveratrol inhibits the reaction [Lipopolysaccharides results in increased expression of NOX1 mRNA] (PMID 26667767)
- [S-(1,2-dichlorovinyl)cysteine affects the susceptibility to Lipopolysaccharides] which results in increased expression of NPAS2 mRNA (PMID 35811015)
- [S-(1,2-dichlorovinyl)cysteine co-treated with Lipopolysaccharides] results in decreased expression of NPAS2 mRNA (PMID 35811015)
- [S-(1,2-dichlorovinyl)cysteine affects the susceptibility to Lipopolysaccharides] which results in increased expression of NPBWR1 mRNA (PMID 35811015)
- [S-(1,2-dichlorovinyl)cysteine co-treated with Lipopolysaccharides] results in increased expression of NPPC mRNA (PMID 35811015)
- [S-(1,2-dichlorovinyl)cysteine affects the susceptibility to Lipopolysaccharides] which results in increased expression of NPR3 mRNA (PMID 35811015)
- [S-(1,2-dichlorovinyl)cysteine co-treated with Lipopolysaccharides] results in increased expression of NPR3 mRNA (PMID 35811015)
- [S-(1,2-dichlorovinyl)cysteine co-treated with Lipopolysaccharides] results in decreased expression of NPTX1 mRNA (PMID 35811015)
- [S-(1,2-dichlorovinyl)cysteine affects the susceptibility to Lipopolysaccharides] which results in increased expression of NPTX2 mRNA (PMID 35811015)
- gingerenone A inhibits the reaction [Lipopolysaccharides results in decreased expression of NQO1 protein] (PMID 36135333)
- [S-(1,2-dichlorovinyl)cysteine affects the susceptibility to Lipopolysaccharides] which results in increased expression of NR0B1 mRNA (PMID 35811015)
- S-(1,2-dichlorovinyl)cysteine inhibits the reaction [Lipopolysaccharides results in increased expression of NR4A1 mRNA] (PMID 35811015)
- [S-(1,2-dichlorovinyl)cysteine affects the susceptibility to Lipopolysaccharides] which results in increased expression of NR4A2 mRNA (PMID 35811015)
- [S-(1,2-dichlorovinyl)cysteine co-treated with Lipopolysaccharides] results in increased expression of NR4A2 mRNA (PMID 35811015)
- [S-(1,2-dichlorovinyl)cysteine co-treated with Lipopolysaccharides] results in increased expression of NR4A3 mRNA (PMID 35811015)
- S-(1,2-dichlorovinyl)cysteine inhibits the reaction [Lipopolysaccharides results in increased expression of NR4A3 mRNA] (PMID 35811015)
- [S-(1,2-dichlorovinyl)cysteine affects the susceptibility to Lipopolysaccharides] which results in increased expression of NR5A2 mRNA (PMID 35811015)
- [S-(1,2-dichlorovinyl)cysteine co-treated with Lipopolysaccharides] results in decreased expression of NR5A2 mRNA (PMID 35811015)
- [S-(1,2-dichlorovinyl)cysteine affects the susceptibility to Lipopolysaccharides] which results in increased expression of NR6A1 mRNA (PMID 35811015)
- S-(1,2-dichlorovinyl)cysteine inhibits the reaction [Lipopolysaccharides results in increased expression of NRAP mRNA] (PMID 35811015)
- [S-(1,2-dichlorovinyl)cysteine co-treated with Lipopolysaccharides] results in increased expression of NRBF2P3 mRNA (PMID 35811015)
- [S-(1,2-dichlorovinyl)cysteine affects the susceptibility to Lipopolysaccharides] which results in increased expression of NREP mRNA (PMID 35811015)
- [S-(1,2-dichlorovinyl)cysteine affects the susceptibility to Lipopolysaccharides] which results in increased expression of NREP-AS1 mRNA (PMID 35811015)
- [S-(1,2-dichlorovinyl)cysteine affects the susceptibility to Lipopolysaccharides] which results in increased expression of NRG1 mRNA (PMID 35811015)
- [S-(1,2-dichlorovinyl)cysteine co-treated with Lipopolysaccharides] results in increased expression of NRG1 mRNA (PMID 35811015)
- S-(1,2-dichlorovinyl)cysteine inhibits the reaction [Lipopolysaccharides results in increased expression of NRG2 mRNA] (PMID 35811015)
- [S-(1,2-dichlorovinyl)cysteine co-treated with Lipopolysaccharides] results in decreased expression of NRGN mRNA (PMID 35811015)
- [S-(1,2-dichlorovinyl)cysteine affects the susceptibility to Lipopolysaccharides] which results in increased expression of NRIR mRNA (PMID 35811015)
- [S-(1,2-dichlorovinyl)cysteine co-treated with Lipopolysaccharides] results in increased expression of NRIR mRNA (PMID 35811015)
- [S-(1,2-dichlorovinyl)cysteine affects the susceptibility to Lipopolysaccharides] which results in increased expression of NRP2 mRNA (PMID 35811015)
- [S-(1,2-dichlorovinyl)cysteine co-treated with Lipopolysaccharides] results in increased expression of NRP2 mRNA (PMID 35811015)
- [S-(1,2-dichlorovinyl)cysteine affects the susceptibility to Lipopolysaccharides] which results in increased expression of NRROS mRNA (PMID 35811015)
- [S-(1,2-dichlorovinyl)cysteine co-treated with Lipopolysaccharides] results in decreased expression of NRROS mRNA (PMID 35811015)
- [S-(1,2-dichlorovinyl)cysteine co-treated with Lipopolysaccharides] results in decreased expression of NRSN1 mRNA (PMID 35811015)
- [S-(1,2-dichlorovinyl)cysteine affects the susceptibility to Lipopolysaccharides] which results in increased expression of NRXN2 mRNA (PMID 35811015)
- [S-(1,2-dichlorovinyl)cysteine affects the susceptibility to Lipopolysaccharides] which results in increased expression of NT5C1A mRNA (PMID 35811015)
- [S-(1,2-dichlorovinyl)cysteine co-treated with Lipopolysaccharides] results in decreased expression of NT5C1A mRNA (PMID 35811015)
- [S-(1,2-dichlorovinyl)cysteine co-treated with Lipopolysaccharides] results in decreased expression of NT5E mRNA (PMID 35811015)
- [S-(1,2-dichlorovinyl)cysteine affects the susceptibility to Lipopolysaccharides] which results in increased expression of NTM mRNA (PMID 35811015)
- [S-(1,2-dichlorovinyl)cysteine co-treated with Lipopolysaccharides] results in decreased expression of NTM mRNA (PMID 35811015)
- S-(1,2-dichlorovinyl)cysteine inhibits the reaction [Lipopolysaccharides results in increased expression of NTN1 mRNA] (PMID 35811015)
- [S-(1,2-dichlorovinyl)cysteine affects the susceptibility to Lipopolysaccharides] which results in increased expression of NTSR1 mRNA (PMID 35811015)
- [S-(1,2-dichlorovinyl)cysteine co-treated with Lipopolysaccharides] results in decreased expression of NTSR1 mRNA (PMID 35811015)
- [S-(1,2-dichlorovinyl)cysteine affects the susceptibility to Lipopolysaccharides] which results in increased expression of NUAK2 mRNA (PMID 35811015)
- [S-(1,2-dichlorovinyl)cysteine co-treated with Lipopolysaccharides] results in decreased expression of NUAK2 mRNA (PMID 35811015)
- S-(1,2-dichlorovinyl)cysteine inhibits the reaction [Lipopolysaccharides results in increased expression of NUDT11 mRNA] (PMID 35811015)
- [S-(1,2-dichlorovinyl)cysteine affects the susceptibility to Lipopolysaccharides] which results in increased expression of NUDT9P1 mRNA (PMID 35811015)
- [S-(1,2-dichlorovinyl)cysteine affects the susceptibility to Lipopolysaccharides] which results in increased expression of NUPR1 mRNA (PMID 35811015)
- [S-(1,2-dichlorovinyl)cysteine co-treated with Lipopolysaccharides] results in decreased expression of NUPR1 mRNA (PMID 35811015)
- Plant Extracts affects the reaction [Lipopolysaccharides affects the expression of NUSAP1 mRNA] (PMID 28070326)
- [S-(1,2-dichlorovinyl)cysteine co-treated with Lipopolysaccharides] results in increased expression of NUTM1 mRNA (PMID 35811015)
- [S-(1,2-dichlorovinyl)cysteine affects the susceptibility to Lipopolysaccharides] which results in increased expression of NWD2 mRNA (PMID 35811015)
- [S-(1,2-dichlorovinyl)cysteine affects the susceptibility to Lipopolysaccharides] which results in increased expression of NXPH1 mRNA (PMID 35811015)
- [S-(1,2-dichlorovinyl)cysteine co-treated with Lipopolysaccharides] results in decreased expression of NXPH1 mRNA (PMID 35811015)
- [S-(1,2-dichlorovinyl)cysteine affects the susceptibility to Lipopolysaccharides] which results in increased expression of NXPH3 mRNA (PMID 35811015)
- [S-(1,2-dichlorovinyl)cysteine co-treated with Lipopolysaccharides] results in decreased expression of NXPH3 mRNA (PMID 35811015)
- [S-(1,2-dichlorovinyl)cysteine affects the susceptibility to Lipopolysaccharides] which results in increased expression of NXPH4 mRNA (PMID 35811015)
- [Lipopolysaccharides co-treated with Resveratrol] results in increased expression of NYNRIN mRNA (PMID 26667767)
- [S-(1,2-dichlorovinyl)cysteine co-treated with Lipopolysaccharides] results in decreased expression of NYNRIN mRNA (PMID 35811015)
- Plant Extracts affects the reaction [Lipopolysaccharides affects the expression of OAS1 mRNA] (PMID 28070326)
- [S-(1,2-dichlorovinyl)cysteine affects the susceptibility to Lipopolysaccharides] which results in increased expression of OAS1 mRNA (PMID 35811015)
- S-(1,2-dichlorovinyl)cysteine inhibits the reaction [Lipopolysaccharides results in increased expression of OAS2 mRNA] (PMID 35811015)
- S-(1,2-dichlorovinyl)cysteine inhibits the reaction [Lipopolysaccharides results in increased expression of OAS3 mRNA] (PMID 35811015)
- [S-(1,2-dichlorovinyl)cysteine co-treated with Lipopolysaccharides] results in increased expression of OASL mRNA (PMID 35811015)
- S-(1,2-dichlorovinyl)cysteine inhibits the reaction [Lipopolysaccharides results in increased expression of OASL mRNA] (PMID 35811015)
- [2,3',4,4',5-pentachlorobiphenyl co-treated with Lipopolysaccharides] results in decreased expression of OCLN protein (PMID 22906770)
- alisol B 23-acetate inhibits the reaction [Lipopolysaccharides results in decreased expression of OCLN protein] (PMID 35774596)
- ethyl 6-(N-(2-chloro-4-fluorophenyl)sulfamoyl)cyclohex-1-ene-1-carboxylate inhibits the reaction [[2,3',4,4',5-pentachlorobiphenyl co-treated with Lipopolysaccharides] results in decreased expression of OCLN protein] (PMID 22906770)
- [S-(1,2-dichlorovinyl)cysteine affects the susceptibility to Lipopolysaccharides] which results in increased expression of OFCC1 mRNA (PMID 35811015)
- [S-(1,2-dichlorovinyl)cysteine co-treated with Lipopolysaccharides] results in increased expression of OFCC1 mRNA (PMID 35811015)
- [Lipopolysaccharides co-treated with Resveratrol] results in increased expression of OGDHL mRNA (PMID 26667767)
- [S-(1,2-dichlorovinyl)cysteine affects the susceptibility to Lipopolysaccharides] which results in increased expression of OGFRL1 mRNA (PMID 35811015)
- [S-(1,2-dichlorovinyl)cysteine affects the susceptibility to Lipopolysaccharides] which results in increased expression of OGN mRNA (PMID 35811015)
- [S-(1,2-dichlorovinyl)cysteine co-treated with Lipopolysaccharides] results in increased expression of OGN mRNA (PMID 35811015)
- Resveratrol inhibits the reaction [Lipopolysaccharides results in increased expression of OGT protein] (PMID 38437956)
- [S-(1,2-dichlorovinyl)cysteine affects the susceptibility to Lipopolysaccharides] which results in increased expression of OLFM2 mRNA (PMID 35811015)
- [S-(1,2-dichlorovinyl)cysteine co-treated with Lipopolysaccharides] results in increased expression of OLFM2 mRNA (PMID 35811015)
- [S-(1,2-dichlorovinyl)cysteine affects the susceptibility to Lipopolysaccharides] which results in increased expression of OLFM5P mRNA (PMID 35811015)
- [S-(1,2-dichlorovinyl)cysteine affects the susceptibility to Lipopolysaccharides] which results in increased expression of OLIG3 mRNA (PMID 35811015)
- [S-(1,2-dichlorovinyl)cysteine co-treated with Lipopolysaccharides] results in decreased expression of OLIG3 mRNA (PMID 35811015)
- [S-(1,2-dichlorovinyl)cysteine affects the susceptibility to Lipopolysaccharides] which results in increased expression of OLR1 mRNA (PMID 35811015)
- Telmisartan inhibits the reaction [Lipopolysaccharides results in increased expression of OLR1 mRNA] (PMID 22124178)
- Telmisartan inhibits the reaction [Lipopolysaccharides results in increased expression of OLR1 protein] (PMID 22124178)
- [S-(1,2-dichlorovinyl)cysteine co-treated with Lipopolysaccharides] results in decreased expression of OPRD1 mRNA (PMID 35811015)
- [S-(1,2-dichlorovinyl)cysteine affects the susceptibility to Lipopolysaccharides] which results in increased expression of OPRL1 mRNA (PMID 35811015)
- [S-(1,2-dichlorovinyl)cysteine affects the susceptibility to Lipopolysaccharides] which results in increased expression of OPRM1 mRNA (PMID 35811015)
- [S-(1,2-dichlorovinyl)cysteine affects the susceptibility to Lipopolysaccharides] which results in increased expression of OR2AT4 mRNA (PMID 35811015)
- [S-(1,2-dichlorovinyl)cysteine co-treated with Lipopolysaccharides] results in increased expression of OR2AT4 mRNA (PMID 35811015)
- [S-(1,2-dichlorovinyl)cysteine affects the susceptibility to Lipopolysaccharides] which results in increased expression of OR2S1P mRNA (PMID 35811015)
- [S-(1,2-dichlorovinyl)cysteine co-treated with Lipopolysaccharides] results in increased expression of OR2S1P mRNA (PMID 35811015)
- [S-(1,2-dichlorovinyl)cysteine affects the susceptibility to Lipopolysaccharides] which results in increased expression of OR2W3 mRNA (PMID 35811015)
- [S-(1,2-dichlorovinyl)cysteine co-treated with Lipopolysaccharides] results in decreased expression of OR2W3 mRNA (PMID 35811015)
- [S-(1,2-dichlorovinyl)cysteine affects the susceptibility to Lipopolysaccharides] which results in increased expression of OR4C6 mRNA (PMID 35811015)
- [S-(1,2-dichlorovinyl)cysteine affects the susceptibility to Lipopolysaccharides] which results in increased expression of OR52K1 mRNA (PMID 35811015)
- [S-(1,2-dichlorovinyl)cysteine affects the susceptibility to Lipopolysaccharides] which results in increased expression of OR6R1P mRNA (PMID 35811015)
- [S-(1,2-dichlorovinyl)cysteine co-treated with Lipopolysaccharides] results in decreased expression of OR7E47P mRNA (PMID 35811015)
- [S-(1,2-dichlorovinyl)cysteine affects the susceptibility to Lipopolysaccharides] which results in increased expression of OR8G5 mRNA (PMID 35811015)
- [S-(1,2-dichlorovinyl)cysteine co-treated with Lipopolysaccharides] results in increased expression of OR8G5 mRNA (PMID 35811015)
- Lipopolysaccharides inhibits the reaction [Rosuvastatin Calcium results in decreased expression of ORM1 mRNA] (PMID 18192897)
- [S-(1,2-dichlorovinyl)cysteine affects the susceptibility to Lipopolysaccharides] which results in increased expression of OSBP2 mRNA (PMID 35811015)
- [S-(1,2-dichlorovinyl)cysteine co-treated with Lipopolysaccharides] results in decreased expression of OSBP2 mRNA (PMID 35811015)
- [Lipopolysaccharides co-treated with Resveratrol] results in decreased expression of OSBPL3 mRNA (PMID 26667767)
- [S-(1,2-dichlorovinyl)cysteine co-treated with Lipopolysaccharides] results in decreased expression of OSBPL3 mRNA (PMID 35811015)
- [S-(1,2-dichlorovinyl)cysteine co-treated with Lipopolysaccharides] results in decreased expression of OSBPL5 mRNA (PMID 35811015)
- [S-(1,2-dichlorovinyl)cysteine affects the susceptibility to Lipopolysaccharides] which results in increased expression of OSBPL7 mRNA (PMID 35811015)
- [Lipopolysaccharides co-treated with Resveratrol] results in increased expression of OSER1-DT mRNA (PMID 26667767)
- [S-(1,2-dichlorovinyl)cysteine affects the susceptibility to Lipopolysaccharides] which results in increased expression of OSGEPL1 mRNA (PMID 35811015)
- [S-(1,2-dichlorovinyl)cysteine affects the susceptibility to Lipopolysaccharides] which results in increased expression of OSGIN1 mRNA (PMID 35811015)
- [S-(1,2-dichlorovinyl)cysteine co-treated with Lipopolysaccharides] results in increased expression of OSGIN1 mRNA (PMID 35811015)
- [S-(1,2-dichlorovinyl)cysteine co-treated with Lipopolysaccharides] results in increased expression of OSR2 mRNA (PMID 35811015)
- S-(1,2-dichlorovinyl)cysteine inhibits the reaction [Lipopolysaccharides results in increased expression of OTUD1 mRNA] (PMID 35811015)
- [S-(1,2-dichlorovinyl)cysteine co-treated with Lipopolysaccharides] results in increased expression of OVAAL mRNA (PMID 35811015)
